# Very long-chain specific acyl-CoA dehydrogenase, mitochondrial (ACADVL, UniProt P49748)

Organism: Homo sapiens
Cofactors: FAD
EC: 1.3.8.9
Copies in the complex: 2

## Reactions catalysed
Palmityl-CoA + electron-transfer flavoprotein => (2E)-Hexadecenoyl-CoA + Reduced electron-transfer flavoprotein

## Function
Active toward esters of long-chain and very long chain fatty acids such as palmitoyl-CoA, mysritoyl-CoA and stearoyl-CoA. Can accommodate substrate acyl chain lengths as long as 24 carbons, but shows little activity for substrates of less than 12 carbons.